Source: MiMeDB, the Microbial Metabolites Database

Reactions (main precursor => main product)
TG(10:0/15:0/29:0) => Decanoate (N-C10:0); enzyme: Triacylglycerol lipase 4; found in 7 microbes, among them Saccharomyces cerevisiae, Schizosaccharomyces pombe; source RHEA
TG(10:0/15:0/30:0) => Decanoate (N-C10:0); enzyme: Triacylglycerol lipase 4; found in 7 microbes, among them Saccharomyces cerevisiae, Schizosaccharomyces pombe; source RHEA
TG(10:0/15:1(9Z)/15:1(9Z)) => Decanoate (N-C10:0); enzyme: Triacylglycerol lipase 4; found in 7 microbes, among them Saccharomyces cerevisiae, Schizosaccharomyces pombe; source RHEA
TG(10:0/15:1(9Z)/18:0) => Decanoate (N-C10:0); enzyme: Triacylglycerol lipase 4; found in 7 microbes, among them Saccharomyces cerevisiae, Schizosaccharomyces pombe; source RHEA
TG(10:0/15:1(9Z)/18:1(9Z)) => Decanoate (N-C10:0); enzyme: Triacylglycerol lipase 4; found in 7 microbes, among them Saccharomyces cerevisiae, Schizosaccharomyces pombe; source RHEA
TG(10:0/15:1(9Z)/20:0) => Decanoate (N-C10:0); enzyme: Triacylglycerol lipase 4; found in 7 microbes, among them Saccharomyces cerevisiae, Schizosaccharomyces pombe; source RHEA
TG(10:0/15:1(9Z)/20:1(13Z)) => Decanoate (N-C10:0); enzyme: Triacylglycerol lipase 4; found in 7 microbes, among them Saccharomyces cerevisiae, Schizosaccharomyces pombe; source RHEA
TG(10:0/16:0/16:0) => 1,2-Diacyl-sn-glycerol (dihexadecanoyl, n-C16:0); enzyme: Triacylglycerol lipase 4; found in 7 microbes, among them Saccharomyces cerevisiae, Schizosaccharomyces pombe; source RHEA
TG(10:0/16:0/16:1(9Z)) => Decanoate (N-C10:0); enzyme: Triacylglycerol lipase 4; found in 7 microbes, among them Saccharomyces cerevisiae, Schizosaccharomyces pombe; source RHEA
TG(10:0/16:0/18:0) => Decanoate (N-C10:0); enzyme: Triacylglycerol lipase 4; found in 7 microbes, among them Saccharomyces cerevisiae, Schizosaccharomyces pombe; source RHEA
TG(10:0/16:0/18:1(9Z)) => Decanoate (N-C10:0); enzyme: Triacylglycerol lipase 4; found in 7 microbes, among them Saccharomyces cerevisiae, Schizosaccharomyces pombe; source RHEA
TG(10:0/16:0/20:0) => Decanoate (N-C10:0); enzyme: Triacylglycerol lipase 4; found in 7 microbes, among them Saccharomyces cerevisiae, Schizosaccharomyces pombe; source RHEA
TG(10:0/16:0/20:1(13Z)) => Decanoate (N-C10:0); enzyme: Triacylglycerol lipase 4; found in 7 microbes, among them Saccharomyces cerevisiae, Schizosaccharomyces pombe; source RHEA
TG(10:0/16:0/22:0) => Decanoate (N-C10:0); enzyme: Triacylglycerol lipase 4; found in 7 microbes, among them Saccharomyces cerevisiae, Schizosaccharomyces pombe; source RHEA
TG(10:0/16:0/24:0) => Decanoate (N-C10:0); enzyme: Triacylglycerol lipase 4; found in 7 microbes, among them Saccharomyces cerevisiae, Schizosaccharomyces pombe; source RHEA
TG(10:0/16:0/25:0) => Decanoate (N-C10:0); enzyme: Triacylglycerol lipase 4; found in 7 microbes, among them Saccharomyces cerevisiae, Schizosaccharomyces pombe; source RHEA
TG(10:0/16:0/26:0) => Decanoate (N-C10:0); enzyme: Triacylglycerol lipase 4; found in 7 microbes, among them Saccharomyces cerevisiae, Schizosaccharomyces pombe; source RHEA
TG(10:0/16:0/27:0) => Decanoate (N-C10:0); enzyme: Triacylglycerol lipase 4; found in 7 microbes, among them Saccharomyces cerevisiae, Schizosaccharomyces pombe; source RHEA
TG(10:0/16:0/28:0) => Decanoate (N-C10:0); enzyme: Triacylglycerol lipase 4; found in 7 microbes, among them Saccharomyces cerevisiae, Schizosaccharomyces pombe; source RHEA
TG(10:0/16:0/29:0) => Decanoate (N-C10:0); enzyme: Triacylglycerol lipase 4; found in 7 microbes, among them Saccharomyces cerevisiae, Schizosaccharomyces pombe; source RHEA
TG(10:0/16:0/30:0) => Decanoate (N-C10:0); enzyme: Triacylglycerol lipase 4; found in 7 microbes, among them Saccharomyces cerevisiae, Schizosaccharomyces pombe; source RHEA
TG(10:0/16:1(9Z)/16:1(9Z)) => 1,2-Diacyl-sn-glycerol (dihexadec-9-enoyl, n-C16:1); enzyme: Triacylglycerol lipase 4; found in 7 microbes, among them Saccharomyces cerevisiae, Schizosaccharomyces pombe; source RHEA
TG(10:0/16:1(9Z)/18:0) => Decanoate (N-C10:0); enzyme: Triacylglycerol lipase 4; found in 7 microbes, among them Saccharomyces cerevisiae, Schizosaccharomyces pombe; source RHEA
TG(10:0/16:1(9Z)/18:1(9Z)) => Decanoate (N-C10:0); enzyme: Triacylglycerol lipase 4; found in 7 microbes, among them Saccharomyces cerevisiae, Schizosaccharomyces pombe; source RHEA
TG(10:0/16:1(9Z)/20:0) => Decanoate (N-C10:0); enzyme: Triacylglycerol lipase 4; found in 7 microbes, among them Saccharomyces cerevisiae, Schizosaccharomyces pombe; source RHEA
TG(10:0/16:1(9Z)/20:1(13Z)) => Decanoate (N-C10:0); enzyme: Triacylglycerol lipase 4; found in 7 microbes, among them Saccharomyces cerevisiae, Schizosaccharomyces pombe; source RHEA
TG(10:0/18:0/18:0) => 1,2-Dioctadecanoyl-sn-glycerol; enzyme: Triacylglycerol lipase 4; found in 7 microbes, among them Saccharomyces cerevisiae, Schizosaccharomyces pombe; source RHEA
TG(10:0/18:0/18:1(9Z)) => Decanoate (N-C10:0); enzyme: Triacylglycerol lipase 4; found in 7 microbes, among them Saccharomyces cerevisiae, Schizosaccharomyces pombe; source RHEA
TG(10:0/18:0/20:0) => Decanoate (N-C10:0); enzyme: Triacylglycerol lipase 4; found in 7 microbes, among them Saccharomyces cerevisiae, Schizosaccharomyces pombe; source RHEA
TG(10:0/18:0/22:0) => Decanoate (N-C10:0); enzyme: Triacylglycerol lipase 4; found in 7 microbes, among them Saccharomyces cerevisiae, Schizosaccharomyces pombe; source RHEA
TG(10:0/18:0/24:0) => Decanoate (N-C10:0); enzyme: Triacylglycerol lipase 4; found in 7 microbes, among them Saccharomyces cerevisiae, Schizosaccharomyces pombe; source RHEA
TG(10:0/18:0/25:0) => Decanoate (N-C10:0); enzyme: Triacylglycerol lipase 4; found in 7 microbes, among them Saccharomyces cerevisiae, Schizosaccharomyces pombe; source RHEA
TG(10:0/18:0/26:0) => Decanoate (N-C10:0); enzyme: Triacylglycerol lipase 4; found in 7 microbes, among them Saccharomyces cerevisiae, Schizosaccharomyces pombe; source RHEA
TG(10:0/18:0/27:0) => Decanoate (N-C10:0); enzyme: Triacylglycerol lipase 4; found in 7 microbes, among them Saccharomyces cerevisiae, Schizosaccharomyces pombe; source RHEA
TG(10:0/18:0/28:0) => Decanoate (N-C10:0); enzyme: Triacylglycerol lipase 4; found in 7 microbes, among them Saccharomyces cerevisiae, Schizosaccharomyces pombe; source RHEA
TG(10:0/18:0/29:0) => Decanoate (N-C10:0); enzyme: Triacylglycerol lipase 4; found in 7 microbes, among them Saccharomyces cerevisiae, Schizosaccharomyces pombe; source RHEA
TG(10:0/18:1(9Z)/18:1(9Z)) => Decanoate (N-C10:0); enzyme: Triacylglycerol lipase 4; found in 7 microbes, among them Saccharomyces cerevisiae, Schizosaccharomyces pombe; source RHEA
TG(10:0/20:0/20:0) => Decanoate (N-C10:0); enzyme: Triacylglycerol lipase 4; found in 7 microbes, among them Saccharomyces cerevisiae, Schizosaccharomyces pombe; source RHEA
TG(10:0/20:0/22:0) => Decanoate (N-C10:0); enzyme: Triacylglycerol lipase 4; found in 7 microbes, among them Saccharomyces cerevisiae, Schizosaccharomyces pombe; source RHEA
TG(10:0/20:0/24:0) => Decanoate (N-C10:0); enzyme: Triacylglycerol lipase 4; found in 7 microbes, among them Saccharomyces cerevisiae, Schizosaccharomyces pombe; source RHEA
TG(10:0/20:0/25:0) => Decanoate (N-C10:0); enzyme: Triacylglycerol lipase 4; found in 7 microbes, among them Saccharomyces cerevisiae, Schizosaccharomyces pombe; source RHEA
TG(10:0/20:0/26:0) => Decanoate (N-C10:0); enzyme: Triacylglycerol lipase 4; found in 7 microbes, among them Saccharomyces cerevisiae, Schizosaccharomyces pombe; source RHEA
TG(10:0/20:0/27:0) => Decanoate (N-C10:0); enzyme: Triacylglycerol lipase 4; found in 7 microbes, among them Saccharomyces cerevisiae, Schizosaccharomyces pombe; source RHEA
TG(10:0/22:0/22:0) => Decanoate (N-C10:0); enzyme: Triacylglycerol lipase 4; found in 7 microbes, among them Saccharomyces cerevisiae, Schizosaccharomyces pombe; source RHEA
TG(10:0/22:0/24:0) => Decanoate (N-C10:0); enzyme: Triacylglycerol lipase 4; found in 7 microbes, among them Saccharomyces cerevisiae, Schizosaccharomyces pombe; source RHEA
TG(10:0/22:0/25:0) => Decanoate (N-C10:0); enzyme: Triacylglycerol lipase 4; found in 7 microbes, among them Saccharomyces cerevisiae, Schizosaccharomyces pombe; source RHEA
TG(12:0/12:0/12:0) => DG(12:0/12:0/0:0); enzyme: Triacylglycerol lipase 4; found in 7 microbes, among them Saccharomyces cerevisiae, Schizosaccharomyces pombe; source RHEA
TG(12:0/12:0/14:0) => DG(14:0/12:0/0:0); enzyme: Triacylglycerol lipase 4; found in 7 microbes, among them Saccharomyces cerevisiae, Schizosaccharomyces pombe; source RHEA
TG(12:0/12:0/14:1(9Z)) => DG(14:1(9Z)/12:0/0:0); enzyme: Triacylglycerol lipase 4; found in 7 microbes, among them Saccharomyces cerevisiae, Schizosaccharomyces pombe; source RHEA
TG(12:0/12:0/16:0) => DG(16:0/12:0/0:0); enzyme: Triacylglycerol lipase 4; found in 7 microbes, among them Saccharomyces cerevisiae, Schizosaccharomyces pombe; source RHEA
TG(12:0/12:0/16:1(9Z)) => DG(16:1(9Z)/12:0/0:0); enzyme: Triacylglycerol lipase 4; found in 7 microbes, among them Saccharomyces cerevisiae, Schizosaccharomyces pombe; source RHEA
TG(12:0/12:0/18:0) => DG(18:0/12:0/0:0); enzyme: Triacylglycerol lipase 4; found in 7 microbes, among them Saccharomyces cerevisiae, Schizosaccharomyces pombe; source RHEA
TG(12:0/12:0/18:1(9Z)) => DG(18:1(9Z)/12:0/0:0); enzyme: Triacylglycerol lipase 4; found in 7 microbes, among them Saccharomyces cerevisiae, Schizosaccharomyces pombe; source RHEA
TG(12:0/12:0/20:0) => DG(20:0/12:0/0:0); enzyme: Triacylglycerol lipase 4; found in 7 microbes, among them Saccharomyces cerevisiae, Schizosaccharomyces pombe; source RHEA
TG(12:0/12:0/20:1(13Z)) => DG(20:1(13Z)/12:0/0:0); enzyme: Triacylglycerol lipase 4; found in 7 microbes, among them Saccharomyces cerevisiae, Schizosaccharomyces pombe; source RHEA
TG(12:0/12:0/22:0) => DG(22:0/12:0/0:0); enzyme: Triacylglycerol lipase 4; found in 7 microbes, among them Saccharomyces cerevisiae, Schizosaccharomyces pombe; source RHEA
TG(12:0/12:0/22:1(13Z)) => DG(22:1(13Z)/12:0/0:0); enzyme: Triacylglycerol lipase 4; found in 7 microbes, among them Saccharomyces cerevisiae, Schizosaccharomyces pombe; source RHEA
TG(12:0/12:0/24:0) => DG(24:0/12:0/0:0); enzyme: Triacylglycerol lipase 4; found in 7 microbes, among them Saccharomyces cerevisiae, Schizosaccharomyces pombe; source RHEA
TG(12:0/12:0/25:0) => DG(25:0/12:0/0:0); enzyme: Triacylglycerol lipase 4; found in 7 microbes, among them Saccharomyces cerevisiae, Schizosaccharomyces pombe; source RHEA
TG(12:0/12:0/26:0) => DG(26:0/12:0/0:0); enzyme: Triacylglycerol lipase 4; found in 7 microbes, among them Saccharomyces cerevisiae, Schizosaccharomyces pombe; source RHEA
TG(12:0/12:0/27:0) => DG(27:0/12:0/0:0); enzyme: Triacylglycerol lipase 4; found in 7 microbes, among them Saccharomyces cerevisiae, Schizosaccharomyces pombe; source RHEA
TG(12:0/12:0/28:0) => DG(28:0/12:0/0:0); enzyme: Triacylglycerol lipase 4; found in 7 microbes, among them Saccharomyces cerevisiae, Schizosaccharomyces pombe; source RHEA
TG(12:0/12:0/29:0) => DG(29:0/12:0/0:0); enzyme: Triacylglycerol lipase 4; found in 7 microbes, among them Saccharomyces cerevisiae, Schizosaccharomyces pombe; source RHEA
TG(12:0/12:0/30:0) => DG(30:0/12:0/0:0); enzyme: Triacylglycerol lipase 4; found in 7 microbes, among them Saccharomyces cerevisiae, Schizosaccharomyces pombe; source RHEA
TG(12:0/14:0/14:0) => 1,2-Diacyl-sn-glycerol (ditetradecanoyl, n-C14:0); enzyme: Triacylglycerol lipase 4; found in 7 microbes, among them Saccharomyces cerevisiae, Schizosaccharomyces pombe; source RHEA
TG(12:0/14:0/14:1(9Z)) => DG(14:1(9Z)/14:0/0:0); enzyme: Triacylglycerol lipase 4; found in 7 microbes, among them Saccharomyces cerevisiae, Schizosaccharomyces pombe; source RHEA
TG(12:0/14:0/16:0) => DG(16:0/14:0/0:0); enzyme: Triacylglycerol lipase 4; found in 7 microbes, among them Saccharomyces cerevisiae, Schizosaccharomyces pombe; source RHEA
TG(12:0/14:0/16:1(9Z)) => DG(16:1(9Z)/14:0/0:0); enzyme: Triacylglycerol lipase 4; found in 7 microbes, among them Saccharomyces cerevisiae, Schizosaccharomyces pombe; source RHEA
TG(12:0/14:0/18:0) => DG(18:0/14:0/0:0); enzyme: Triacylglycerol lipase 4; found in 7 microbes, among them Saccharomyces cerevisiae, Schizosaccharomyces pombe; source RHEA
TG(12:0/14:0/18:1(9Z)) => DG(18:1(9Z)/14:0/0:0); enzyme: Triacylglycerol lipase 4; found in 7 microbes, among them Saccharomyces cerevisiae, Schizosaccharomyces pombe; source RHEA
TG(12:0/14:0/20:0) => DG(20:0/14:0/0:0); enzyme: Triacylglycerol lipase 4; found in 7 microbes, among them Saccharomyces cerevisiae, Schizosaccharomyces pombe; source RHEA
TG(12:0/14:0/20:1(13Z)) => DG(20:1(13Z)/14:0/0:0); enzyme: Triacylglycerol lipase 4; found in 7 microbes, among them Saccharomyces cerevisiae, Schizosaccharomyces pombe; source RHEA
TG(12:0/14:0/22:0) => DG(22:0/14:0/0:0); enzyme: Triacylglycerol lipase 4; found in 7 microbes, among them Saccharomyces cerevisiae, Schizosaccharomyces pombe; source RHEA
TG(12:0/14:0/24:0) => DG(24:0/14:0/0:0); enzyme: Triacylglycerol lipase 4; found in 7 microbes, among them Saccharomyces cerevisiae, Schizosaccharomyces pombe; source RHEA
TG(12:0/14:0/25:0) => DG(25:0/14:0/0:0); enzyme: Triacylglycerol lipase 4; found in 7 microbes, among them Saccharomyces cerevisiae, Schizosaccharomyces pombe; source RHEA
TG(12:0/14:0/26:0) => DG(26:0/14:0/0:0); enzyme: Triacylglycerol lipase 4; found in 7 microbes, among them Saccharomyces cerevisiae, Schizosaccharomyces pombe; source RHEA
TG(12:0/14:0/27:0) => DG(27:0/14:0/0:0); enzyme: Triacylglycerol lipase 4; found in 7 microbes, among them Saccharomyces cerevisiae, Schizosaccharomyces pombe; source RHEA
TG(12:0/14:0/28:0) => DG(28:0/14:0/0:0); enzyme: Triacylglycerol lipase 4; found in 7 microbes, among them Saccharomyces cerevisiae, Schizosaccharomyces pombe; source RHEA
TG(12:0/14:0/29:0) => DG(29:0/14:0/0:0); enzyme: Triacylglycerol lipase 4; found in 7 microbes, among them Saccharomyces cerevisiae, Schizosaccharomyces pombe; source RHEA
TG(12:0/14:0/30:0) => DG(30:0/14:0/0:0); enzyme: Triacylglycerol lipase 4; found in 7 microbes, among them Saccharomyces cerevisiae, Schizosaccharomyces pombe; source RHEA

Reaction type: Lipid (ester bond) hydrolysis; Reduction